Gluconeogenesis in Francisella tularensis subsp. novicida (strain ATCC 15482 / CCUG 33449 / U112)

Class: Carbohydrate biosynthesis

Member: Glucose-6-phosphate isomerase, gene pgi (FTN_0663), UniProt A0Q5P0, EC 5.3.1.9
  alpha-D-glucose 6-phosphate = beta-D-fructose 6-phosphate [RHEA:11816]
  Location: Cytoplasm
  Evidence for the pathway: by sequence model
Member: Triosephosphate isomerase, gene tpiA (FTN_1631), UniProt A0Q8C4, EC 5.3.1.1
  D-glyceraldehyde 3-phosphate = dihydroxyacetone phosphate [RHEA:18585]
  Location: Cytoplasm
  Function: Involved in the gluconeogenesis. Catalyzes stereospecifically the conversion of dihydroxyacetone phosphate (DHAP) to D-glyceraldehyde-3-phosphate (G3P).
  Evidence for the pathway: by sequence model
